Type: complex
Organism: Homo sapiens

Targets:
[this complex] up-regulates the activity of ERK1/2 (protein family) (indirect). PMID 19436055
[this complex] up-regulates the activity of PI3K (complex) by binding. PMID 19436055

Regulator: CSF2RA/CSF2RB
Identifier: SIGNOR-C212
Members: CSF2RA, CSF2RB